thebaine 6-O-demethylase
KEGG ortholog K14976
Symbol: T6ODM
EC: 1.14.11.31

## Reactions catalysed
  Oripavine + 2-Oxoglutarate + Oxygen <=> Morphinone + Formaldehyde + Succinate + CO2 (R03698)
  Thebaine + 2-Oxoglutarate + Oxygen <=> Neopinone + Formaldehyde + Succinate + CO2 (R05126)

## Pathways
  Isoquinoline alkaloid biosynthesis (map00950)
  Metabolic pathways (map01100)
  Biosynthesis of secondary metabolites (map01110)

## Modules
  Morphine biosynthesis, (S)-reticuline => morphine (M00944)

## Functional classification
  Enzymes > 1. Oxidoreductases > 1.14  Acting on paired donors, with incorporation or reduction of molecular oxygen > 1.14.11  With 2-oxoglutarate as one donor, and incorporation of one atom of oxygen into each donor > 1.14.11.31  thebaine 6-O-demethylase

## Cross-references
  GO: 0102802

## References
  Hagel JM and Facchini PJ. Dioxygenases catalyze the O-demethylation steps of morphine biosynthesis in opium poppy. Nat Chem Biol 6:273-5 (2010) doi:10.1038/nchembio.317
